Pathway figure: Ups and Downs of STAT Inhibition in Acute Myeloid Leukemia
Paper: The Ups and Downs of STAT Inhibition in Acute Myeloid Leukemia. Bernhard Moser, et al. Biomedicines. 2021 Aug;9(8):1051. PMC8392322, F3
Automatic matches of the figure's words to Homo sapiens gene names (unchecked): JAK1, JAK2, STAT3, FLT3

Caption: Targeting the JAK-STAT signaling pathway in AML. Representation of multiple JAK (red) and STAT (blue) inhibitors in clinical trials. Small interfering RNAs (siRNAs) and decoy oligodeoxynucleotide (dODN) are presented in italics.
